hsa-miR-873-5p
Homo sapiens, miRTarBase

Content: experimentally tested microRNA to target interactions; genes are those of the organism named

Repressed targets with strong evidence (6):
- ABCB1 (ATP binding cassette subfamily B member 1): Luciferase reporter assay, qRT-PCR, Western blot; PMID 26850595
- CDK3 (cyclin dependent kinase 3): qRT-PCR, Luciferase reporter assay, Immunohistochemistry, , Western blot (site AAUAAACGUGGUAUGUUCCUGA); PMID 25531331
- DLC1 (DLC1 Rho GTPase activating protein): Luciferase reporter assay, Western blotting, qRT-PCR (site AUUUUUAAAGCUGCUUCCUGU ); PMID 33439397
- GLI1 (GLI family zinc finger 1): Luciferase reporter assay, Western blotting, qRT-PCR (site UGAUAAUGACACUGUUUCCUGAU); PMID 32010295
- SRCIN1 (SRC kinase signaling inhibitor 1): Luciferase reporter assay, qRT-PCR, Western blot (site UGGCUCCAGAUCCCUUCCUGA, UGGCUCCAGAUCCCAAGGACA); PMID 26807196
- TUSC3 (tumor suppressor candidate 3): Luciferase reporter assay, Western blotting, qRT-PCR; PMID 32655319

Weak evidence from HITS-CLIP, PMID 19536157 (6):
- PLA2G2C (phospholipase A2 group IIC)
- TFCP2L1 (transcription factor CP2 like 1)
- CCNQ (cyclin Q)
- GRIN2A (glutamate ionotropic receptor NMDA type subunit 2A)
- ITPKB (inositol-trisphosphate 3-kinase B)
- TBC1D13 (TBC1 domain family member 13)

Weak evidence from HITS-CLIP, PMID 23313552 (13):
ALPI, ANP32B, ARL10, CEMIP2, EIF3L, FOLR1, GDPD5, QPCTL, SCD, SGPL1, TM9SF3, ZBTB44, ZNF185

Weak evidence from HITS-CLIP, PMID 23706177 (4):
- EVC (EvC ciliary complex subunit 1)
- PAQR7 (progestin and adipoQ receptor family member 7)
- SCAI (suppressor of cancer cell invasion)
- ABHD15 (abhydrolase domain containing 15)

Weak evidence from HITS-CLIP, PMID 23824327 (13):
ZBTB10, PHETA2, CFAP65, TVP23C, PDE6B, FANCC, AFG2A, PRKAG1, ALDOA, ZNF736, TBC1D25, WDR13, ENAH

Weak evidence from HITS-CLIP, PMID 27418678 (1):
- MARVELD2 (MARVEL domain containing 2)

Weak evidence from HITS-CLIP, PMID 28735896 (1):
PATZ1

Weak evidence from PAR-CLIP, PMID 20371350 (20):
STK11 AKT3 AHNAK2 VAV2 JAML DGAT2 TAMALIN CBX6 RAB1A PTBP1 CMTM4 MIMS1 GTF3C4 PUS3 CAV1 CREBZF WASF1 KRAS BUB1 SLFN11

Weak evidence from PAR-CLIP, PMID 21572407 (21):
- ADH4 (alcohol dehydrogenase 4 (class II), pi polypeptide)
- ZNF805 (zinc finger protein 805)
- ITGA2 (integrin subunit alpha 2)
- HDGFL2 (HDGF like 2)
- TPRKB (TP53RK binding protein)
- JCAD (junctional cadherin 5 associated)
- ENOX2 (ecto-NOX disulfide-thiol exchanger 2)
- STK11IP (serine/threonine kinase 11 interacting protein)
- SLC25A44 (solute carrier family 25 member 44)
- SCO1 (synthesis of cytochrome C oxidase 1)
- GPR27 (G protein-coupled receptor 27)
- CTTNBP2NL (CTTNBP2 N-terminal like)
- BLOC1S6 (biogenesis of lysosomal organelles complex 1 subunit 6)
- EGLN3 (egl-9 family hypoxia inducible factor 3)
- KANK1 (KN motif and ankyrin repeat domains 1)
- MYH2 (myosin heavy chain 2)
- ZNF507 (zinc finger protein 507)
- YIPF6 (Yip1 domain family member 6)
- CRKL (CRK like proto-oncogene, adaptor protein)
- SERTAD3 (SERTA domain containing 3)
- HOXA3 (homeobox A3)

Weak evidence from PAR-CLIP, PMID 22012620 (13):
GNL1, HAL, MPDU1, RAB32, RBMS2, RORA, S100A2, SHISA9, SNX29, TATDN2, TEAD1, TFEC, UNC119B

Weak evidence from PAR-CLIP, PMID 22100165 (17):
SLC35E2A, GJB1, WWTR1, NUDCD1, SEMA4F, LINC02910, PCBD2, CPSF2, APCDD1, TMEM132E-DT, POLDIP2, LMAN1, GSPT1, CTNND1, ADH5, PNN, PAPSS2

Weak evidence from PAR-CLIP, PMID 22291592 (1):
GRK1

Weak evidence from PAR-CLIP, PMID 23446348 (10):
SSU72, ZXDB, TARP, LUZP1, POLR1B, CSTF1, ARHGAP11A, UBR1, USP46, MIXL1

Weak evidence from PAR-CLIP, PMID 23592263 (76):
TRMT5, SACK1G, RNF38, SERP1, GPR75, DDX11, EFNA1, WNT7B, SPTY2D1, ADAR, MGRN1, RGMB, HDGF, FN3KRP, PCDHB11, NSUN4, ZSCAN25, ZC3HAV1L, ABCF1, HEATR3, PCCB, XPO4, UBE4B, EN2, PSMD11,
CDC42SE1, TRMT6, AMER1, DNAJC8, SORCS2, PIN1, AGO2, MLXIP, RABL2B, CREBRF, GID4, SEPTIN6, SIK1, CCDC6, ICMT, AOC3, SP2, WASL, PFAS, MTRF1L, PPP2R5E, NPEPPS, PERP, TPI1, PRP4K,
GBA2, REEP5, CARNMT1, SMIM7, BTG2, ZNF275, SGK1, PACSIN2, TRMT112, G3BP1, LINC00598, FTSJ3, SDC4, SHISA6, SPPL2A, HPCAL1, KCTD5, TBC1D28, RABL2A, HHIPL1, TXNIP, ALG9, PRDX5, CAD, TXLNA,
TFAP2A

Weak evidence from PAR-CLIP, PMID 24398324 (9):
ABCF2, BLTP1, CAMSAP2, CASP2, DCP2, PISD, SFT2D2, VANGL1, XBP1P1

Weak evidence from PAR-CLIP, PMID 26701625 (30):
CAPN5, CDCP1, CFL1, CLU, CSK, DDR1, GPATCH3, HIC2, IST1, KCNH2, KDM6B, MCU, MECP2, MIER2, NACC2, NCS1, NFIC, PKM, PPP1R13L, PXDC1, RAB1B, RANGAP1, S100A16, SCAMP4, SLC7A5,
SMARCD1, SRD5A3, THSD4, TIMM50, UBL5

Weak evidence from PAR-CLIP, PMID 27292025 (28):
- C21orf58 (chromosome 21 open reading frame 58)
- COTL1 (coactosin like F-actin binding protein 1)
- ESR2 (estrogen receptor 2)
- GPR37L1 (G protein-coupled receptor 37 like 1)
- KIF5A (kinesin family member 5A)
- LAMP2 (lysosome associated membrane protein 2)
- MEIS1 (Meis homeobox 1)
- PPP1R16B (protein phosphatase 1 regulatory subunit 16B)
- PRXL2B (peroxiredoxin like 2B)
- RAB11B (RAB11B, member RAS oncogene family)
- RASSF9 (Ras association domain family member 9)
- RETSAT (retinol saturase)
- SELENON (selenoprotein N)
- SETD9 (SET domain containing 9)
- SH3BP2 (SH3 domain binding protein 2)
- SLC24A4 (solute carrier family 24 member 4)
- SLC2A5 (solute carrier family 2 member 5)
- SRRD (SRR1 domain containing)
- STYX (serine/threonine/tyrosine interacting protein)
- SUFU (SUFU negative regulator of hedgehog signaling)
- TACC2 (transforming acidic coiled-coil containing protein 2)
- TMBIM6 (transmembrane BAX inhibitor motif containing 6)
- TMT1A (thiol methyltransferase 1A)
- VAMP3 (vesicle associated membrane protein 3)
- ZDHHC23 (zDHHC palmitoyltransferase 23)
- ZNF101 (zinc finger protein 101)
- ZNF423 (zinc finger protein 423)
- ZSCAN29 (zinc finger and SCAN domain containing 29)
